# 4-(beta-D-glucosyloxy)benzoate glucohydrolase
KEGG reaction R09039

## Equation
4-(beta-D-Glucosyloxy)benzoate + H2O <=> 4-Hydroxybenzoate + D-Glucose

## Compounds
H2O (C00001, H2O)
D-Glucose (C00031, C6H12O6)
4-Hydroxybenzoate (C00156, C7H6O3)
4-(beta-D-Glucosyloxy)benzoate (C03993, C13H16O8)

## Substrate-product pairs
4-Hydroxybenzoate / 4-(beta-D-Glucosyloxy)benzoate (RC00171)
D-Glucose / 4-(beta-D-Glucosyloxy)benzoate (RC00714)

## Pathways
Ubiquinone and other terpenoid-quinone biosynthesis (map00130)

## Enzymes
(EC 3.2.1.-)

## Comment
4-hydroxybenzoate-O-glucosidase
